EC 5.3.3.1: steroid DELTA-isomerase (BRENDA) (part 1 of 4)
Reaction: a 3-oxo-DELTA5-steroid = a 3-oxo-DELTA4-steroid
Class: Isomerases > Intramolecular oxidoreductases > Transposing C=C bonds
Synonyms: More, 3-Oxosteroid isomerase, 3-Oxo-delta5 steroid isomerase, 3-Ketosteroid DELTA5-->DELTA4-isomerase, 3-Oxosteroid DELTA5-DELTA4-isomerase, 3-Oxosteroid DELTA4-DELTA5-isomerase, 5-Pregnene-3,20-dione isomerase, DELTA5-ketosteroid isomerase, DELTA5-3-oxosteroid isomerase, DELTA5-3-keto steroid isomerase, DELTA5-steroid isomerase, DELTA5(or DELTA4)-3-keto steroid isomerase, DELTA5-3-ketosteroid isomerase, Hydroxysteroid isomerase, Isomerase, steroid DELTA, Steroid isomerase, Steroid 5-->4-isomerase, 5-Ene-4-ene isomerase, 3-Oxo steroid DELTA4-DELTA5-isomerase, delta 5-3-ketosteroid isomerase, DELTA-3-ketosteroid isomerase, 3-Keto-DELTA5-steroid isomerase, Delta-5-3-ketosteroid isomerase, KSI, TI, 3beta-HSD/isomerase, type I 3beta-hydroxysteroid dehydrogenase/isomerase, TI-WT, 3beta-HSD, 3-oxo-DELTA5-steroid isomerase, 3beta-hydroxysteroid dehydrogenase/DELTA5-DELTA4 isomerase, 3beta-hydroxysteroid dehydrogenase/isomerase, 3beta-hydroxysteroid dehydrogenase/isomerase type 1, ketosteroid isomerase, 3beta-hydroxysteroid dehydrogenase/isomerase type 2, 3beta-hydroxysteroid dehydrogenase/5-ene-4-ene isomerase, GST A3-3, glutathione transferase A3-3, 3KSI, 3-ketosteroid isomerase
MetaCyc pathways: 11-oxyandrogens biosynthesis; androgen biosynthesis; backdoor pathway of androgen biosynthesis; brassinolide biosynthesis I; brassinolide biosynthesis II; cholesterol degradation to androstenedione I (cholesterol oxidase); cholesterol degradation to androstenedione II (cholesterol dehydrogenase); cholesterol degradation to androstenedione III (anaerobic); menthol biosynthesis; progesterone biosynthesis; sitosterol degradation to androstenedione
BRENDA pathways: androgen and estrogen metabolism
KEGG pathways: Biosynthesis of secondary metabolites; Brassinosteroid biosynthesis; Monoterpenoid biosynthesis; Steroid hormone biosynthesis

Kawahara, F.S.; Wang, S.F.; Talalay, P. The preparation and properties of crystalline DELTA5-3-ketosteroid isomerase (1962), J. Biol. Chem., 237, 1500-1506.
Organisms: Comamonas testosteroni
Substrates and products: 17beta-Hydroxy-5(10)-estren-3-one -> ? (at 0.25% of the activity compared to 5-androstene-3,17-dione); 5-Androstene-3,17-dione -> 4-Androstene-3,17-dione; 5-Pregnene-3,20-dione -> 4-Pregnene-3,20-dione
Inhibitors (-): 17beta-estradiol (competitive); Urea (noncompetitive)
KM: 0.0223 mM for 17beta-Hydroxy-5(10)-estren-3-one; 0.036 mM for 5-androstene-3,17-dione; 0.31-0.33 mM for 5-androstene-3,17-dione
kcat: 70.8 s-1 for 17beta-Hydroxy-5(10)-estren-3-one; 288000 s-1 for 5-androstene-3,17-dione
Molecular weight: 40800 Da (low speed sedimentation without reaching equilibrium)

Jones, J.B.; Ship, S. Inhibition of the 3-ketosteroid DELTA5->DELTA4 isomerase of Pseudomonas testosteroni by some bromo-3-ketosteroid derivatives (1972), Biochim. Biophys. Acta, 258, 800-809.
Organisms: Comamonas testosteroni
Substrates and products: 5-Androstene-3,17-dione -> 4-Androstene-3,17-dione
Inhibitors (-): 17-beta-Acetoxy-5alpha-androstan-3-one; 2alpha,4alpha-Dibromo-17beta-acetoxy-5alpha-androstan-3-one; 2alpha-Bromodihydrotestosterone; 2alpha-Bromotestosterone; 4alpha-Bromo-17beta-acetoxy-5alpha-androstan-3-one; 6alpha-Bromotestosterone; stanolone; testosterone; Testosterone acetate

Geynet, Ph.; Gallay, J.; Alfsen, A. Mammalian 3-oxosteroid DELTA5-DELTA4-isomerase. Solubilization by calcium ions and kinetic characteristics toward C19 and C21 steroids (1972), Eur. J. Biochem., 31, 464-469.
Organisms: Comamonas testosteroni
Substrates and products: 5-Androstene-3,17-dione -> 4-Androstene-3,17-dione; 5-Pregnene-3,20-dione -> 4-Pregnene-3,20-dione
KM: 0.011 mM for 5-Pregnene-3,20-dione
pH optimum: 8.5
pH range: 7.5-9 (pH 7.5: about 40% of maximal activity, pH 9.0: about 60% of maximal activity)

Ford, H.C.; Engel, L.L. Purification and properties of the DELTA5-3-beta-hydroxysteroid dehydrogenase-isomerase system of sheep adrenal cortical microsomes (1974), J. Biol. Chem., 249, 1363-1368.
Organisms: Ovis aries
Protein: DELTA5-3-beta-hydroxysteroid dehydrogenase-isomerase system
Localisation: microsome
Source tissue: adrenal gland (cortex)
Subunits: x * 40000, DELTA5-3-beta-hydroxysteroid dehydrogenase-isomerase system, SDS-PAGE
Molecular weight: 40000 Da (x * 40000, DELTA5-3-beta-hydroxysteroid dehydrogenase-isomerase system, SDS-PAGE); 300000 Da (DELTA5-3-beta-hydroxysteroid dehydrogenase-isomerase system, gel filtration)
Purification: DELTA5-3-beta-hydroxysteroid dehydrogenase-isomerase system
Names used: DELTA5-3-beta-hydroxysteroid dehydrogenase-isomerase system

Tivol, W.F.; Beckman, E.D.; Benisek, W.F. Effect of protein concentration on the molecular weight of DELTA5-3-ketosteroid isomerase (1975), J. Biol. Chem., 250, 271-275.
Organisms: Comamonas testosteroni
Molecular weight: 18700 Da (protein concentration 2 ng/ml, gel filtration); 20900 Da (protein concentration 20 ng/ml, gel filtration); 23100 Da (protein concentration 200 ng/ml, gel filtration); 24900 Da (protein concentration 0.002 mg/ml, gel filtration); 26800 Da (protein concentration 0.02 mg/ml, gel filtration)

Benson, A.M.; Suruda, A.J.; Talalay, P. Concentration-dependent association of DELTA5-3-ketosteroid isomerase of Pseudomonas testosteroni (1975), J. Biol. Chem., 250, 276-280.
Organisms: Comamonas testosteroni
Subunits: dimer (2 * 11000, SDS-PAGE. At concentrations below 1 mg/ml the enzyme exists as a dimer of MW 26800, determined by gel filtration and ultracentrifugation studies. Concentration-dependent association occurs at higher enzyme concentrations)
Molecular weight: 11000 Da (2 * 11000, SDS-PAGE. At concentrations below 1 mg/ml the enzyme exists as a dimer of MW 26800, determined by gel filtration and ultracentrifugation studies. Concentration-dependent association occurs at higher enzyme concentrations); 26000-68000 Da (protein concentration 0.043 mg/ml-15.6 mg/ml. At concentrations below 1 mg/ml the enzyme exists as a dimer of MW 26800, determined by gel filtration and ultracentrifugation studies. Concentration-dependent association occurs at higher enzyme concentrations. The latter value represents the weight avarage molecular weight of two or more polymerization species in rapid equilibrium, rather than a discrete polymeric form of the enzyme)

Cheetham, P.S.J. The identification, properties, and immobilization of the 3beta-hydroxysteroid oxidase and 3-oxosteroid DELTA4-DELTA5-isomerase components of cholesterol oxidase from Nocardia rhodochrous (1979), J. Appl. Biochem., 1, 51-59.
Organisms: Nocardia rhodochrous
Substrates and products: 5-Cholesten-3-one -> 4-Cholesten-3-one
pH optimum: 6-7.5
Thermal stability: 80 °C (5 min, about 70% loss of activity)
Purification: copurifies with 3beta-hydroxysteroid oxidase activity

Smith, S.B.; Richards, J.W.; Benisek, W.F. The purification and characterization of DELTA5-3-ketosteroid isomerase from Pseudomonas putida, a cysteine-containing isomerase (1980), J. Biol. Chem., 255, 2678-2684.
Organisms: Pseudomonas putida
Protein: biotype B
Natural substrates and products: enzyme can be induced by various steroids
Substrates and products: 5-Androstene-3,17-dione -> 4-Androstene-3,17-dione
Subunits: dimer
Molecular weight: 26000 Da (equilibrium sedimentation at 20 C); 27700 Da (equilibrium sedimentation at 4 C)

Benson, A.M.; Suruda, A.J.; Barrack, E.R.; Talalay, P. Steroid-transforming enzymes (1974), Methods Enzymol., 34B, 557-566.
Organisms: Comamonas testosteroni
Inhibitors (-): 17beta-estradiol (competitive); 19-nortestosterone (competitive)
Purification: affinity chromatography

Westbrook, E.M. Characterization of a hexagonal crystal form of an enzyme of steroid metabolism, DELTA5-3-ketosteroid isomerase: a new method of crystal density measurement (1976), J. Mol. Biol., 103, 659-664.
Organisms: Comamonas testosteroni

Weintraub, H.; Vincent, F.; Baulieu, E.E.; Alfsen, A. Interaction of steroids with Pseudomonas testosteroni 3-oxosteroid DELTA4-DELTA5 isomerase (1977), Biochemistry, 16, 5045-5053.
Organisms: Comamonas testosteroni
Reaction and mechanism: a 3-oxo-DELTA5-steroid = a 3-oxo-DELTA4-steroid ("flip-flop" mechanism may be involved)
Substrates and products: 5-Androstene-3,17-dione -> 4-Androstene-3,17-dione
Inhibitors (-): 3-Deoxyestradiol (mixed noncompetitive); 4,4'-Dihydroxy-2',7'-dimethyl-7-ethyl-trans-stilbene (noncompetitive); 4,4'-Dihydroxy-2',7-dimethyl-7'-ethyl-trans-stilbene (competitive); coumestrol (mixed noncompetitive); diethylstilbestrol (competitive); estradiol (competitive); estrone (and derivatives, noncompetitive); overview: interaction of the enzyme with steroids

Smith, A.G.; Brooks, C.J.W. The substrate specificity and stereochemistry, reversibility and inhibition of the 3-oxo steroid DELTA 4-DELTA 5-isomerase component of cholesterol oxidase (1977), Biochem. J., 167, 121-129.
Organisms: Nocardia erythropolis
Substrates and products: 5-Androstene-3,17-dione -> 4-Androstene-3,17-dione; 5-Cholesten-3-one -> 4-Cholesten-3-one (r); 5-Pregnene-3,20-dione -> 4-Pregnene-3,20-dione
Inhibitors (-): 5,10-Seco-19-nor-5-cholestyne-3,10-dione
KM: 0.007 mM for 5-Cholesten-3-one; 0.0125 mM for 5-Pregnene-3,20-dione; 0.548 mM for 5-androstene-3,17-dione

Penning, T.M.; Covey, D.F.; Talalay, P. Inactivation of DELTA5-3-oxo steroid isomerase with active-site-directed acetylenic steroids (1981), Biochem. J., 193, 217-227.
Organisms: Comamonas testosteroni
Substrates and products: 5-Androstene-3,17-dione -> 4-Androstene-3,17-dione; 5-Pregnene-3,20-dione -> 4-Pregnene-3,20-dione
Inhibitors (-): 10beta-(1-Oxoprop-2-ynyl)oestr-4-ene-3,17-dione (irreversible, time-dependent, active-site directed); 17beta-(1-Oxoprop-2-ynyl)androst-4-en-3-one (irreversible, time-dependent, active-site directed); 17beta-Hydroxy-5,10-seco-oestr-4-yne-3,10-dione (irreversible, time-dependent, active-site directed); 5,10-Seco-oestr-4-yne-3,10,17-trione (irreversible, time-dependent, active-site directed); overview: inactivation by active-site directed acetylenic steroids

Penning, T.M.; Covey, D.F.; Talalay, P. Irreversible inactivation of DELTA5-3-ketosteroid isomerase of Pseudomonas testosteroni by acetylenic suicide substrates. Mechanism of formation and properties of the steroid-enzyme adduct (1981), J. Biol. Chem., 256, 6842-6850.
Organisms: Comamonas testosteroni
Substrates and products: 5,10-Seco-19-norpregn-5-yne-3,10,20-trione -> ? (i.e. pregnyne); 5,10-Secoestr-5-yne-3,10,17-trione -> ? (i.e. estryne); 5-Androstene-3,17-dione -> 4-Androstene-3,17-dione; 5-Pregnene-3,20-dione -> 4-Pregnene-3,20-dione; properties of the steroid-enzyme aduct
KM: 0.048 mM for 5,10-Seco-19-norpregn-5-yne-3,10,20-trione; 0.068 mM for 5-Pregnene-3,20-dione; 0.38 mM for 5-androstene-3,17-dione; 0.413 mM for 5,10-secoestr-5-yne-3,10,20,trione

Hearne, M.; Benisek, W.F. Use of a solid-phase photoaffinity reagent to label a steroid binding site: application to the DELTA5-3-ketosteroid isomerase of Pseudomonas testosteroni (1985), Biochemistry, 24, 7511-7516.
Organisms: Comamonas testosteroni
Stability: active-site-directed photoinactivation is sensitized by unsaturated steroid ketone photoaffinity reagents

Talalay, P.; Wang, V.S. Enzymic isomerization of DELTA5-3-ketosteroids (1955), Biochim. Biophys. Acta, 18, 300-301.
Organisms: Pseudomonas sp.
Substrates and products: 5-Androstene-3,17-dione -> 4-Androstene-3,17-dione
KM: 0.024 mM for 5-androstene-3,17-dione

Westbrook, E.M.; Sigler, P.B.; Berman, H.; Glusker, J.P.; Bunick, G.; Benson, A.; Talalay, P. Characterization of a monoclinic crystal form of an enzyme of steroid metabolism, DELTA5-3-ketosteroid isomerase (1976), J. Mol. Biol., 103, 665-667.
Organisms: Comamonas testosteroni

Simard, J.; Melner, M.H.; Breton, N.; Low, K.G.; Zhao, H.F.; Periman, L.M.; Labrie, F. Characterization of macaque 3beta-hydroxy-5-ene steroid dehydrogenase/DELTA5-DELTA4-isomerase: structure and expression in steroidogenic and peripheral tissues in primate (1991), Mol. Cell. Endocrinol., 75, 101-110.
Organisms: Macaca mulatta
Natural substrates and products: the conversion of 3beta-hydroxy-5-ene steroids by the enzyme complex 3beta-hydroxysteroid dehydrogenase/DELTA5-DELTA4 isomerase is an obligatory step in the biosynthesis of all classes of hormonal steroids in classical steroidogenic as well as in peripheral tissues
Localisation: integral to membrane
Source tissue: adrenal gland; epididymis; kidney; liver; ovary; testis
Subunits: x * 41874, calculation from nucleotide sequence
Molecular weight: 41874 Da (x * 41874, calculation from nucleotide sequence)
Names used: 3beta-HSD; enzyme complex 3beta-hydroxysteroid dehydrogenase/DELTA5-DELTA4 isomerase; beta-hydroxysteroid dehydrogenase/DELTA5-DELTA4 isomerase

Thomas, J.L.; Berko, E.A.; Faustino, A.; Myers, R.P.; Strickler, R.C. Human placental 3beta-hydroxy-5-ene-steroid dehydrogenase and steroid 5-->4-ene-isomerase: purification from microsomes, substrate kinetics, and inhibition by product steroids (1988), J. Steroid Biochem., 31, 785-793.
Organisms: Homo sapiens
Protein: enzyme complex of 3beta-hydroxy-5-ene-steroid dehydrogenase and Steroid DELTA-isomerase
Natural substrates and products: in pregnancy placental 3beta-hydroxy-5-ene-steroid dehydrogenase and steroid 5--4 isomerase produce progesterone from pregnenolone and metabolize fetal dehydroepiandrosterone sulfate to androstenedione, an estrogen precursor
Substrates and products: 5-Androstene-3,17-dione -> 4-Androstene-3,17-dione; 5-Pregnene-3,20-dione -> 4-Pregnene-3,20-dione
Inhibitors (-): 5-androstene-3,17-dione (competitive towards 5-pregnene-3,20-dione); 5-Pregnene-3,20-dione (competitive inhibitor towards 5-androstene-3,17-dione)
KM: 0.0097 mM for 5-Pregnene-3,20-dione; 0.0237 mM for 5-androstene-3,17-dione
Localisation: microsome
Source tissue: placenta
Subunits: tetramer (4 * 19000, enzyme complex of 3beta-hydroxy-5-ene-steroid dehydrogenase and steroid DELTA-isomerase, SDS-PAGE)
Molecular weight: 19000 Da (4 * 19000, enzyme complex of 3beta-hydroxy-5-ene-steroid dehydrogenase and steroid DELTA-isomerase, SDS-PAGE); 76000 Da (enzyme complex of 3beta-hydroxy-5-ene-steroid dehydrogenase and steroid DELTA-isomerase, gel filtration)
Purification: enzyme complex of 3beta-hydroxy-5-ene-steroid dehydrogenase and steroid 5 to 4 isomerase

Thomas, J.L.; Myers, R.P.; Strickler, R.C. Human placental 3beta-hydroxy-5-ene-steroid dehydrogenase and steroid 5-->4-ene-isomerase: purification from mitochondria and kinetic profiles, biophysical characterization of the purified mitochondrial and microsomal enzymes (1989), J. Steroid Biochem., 33, 209-217.
Organisms: Homo sapiens
Protein: enzyme complex of 3beta-hydroxy-5-ene-steroid dehydrogenase and Steroid DELTA-isomerase
Substrates and products: 5-Androstene-3,17-dione -> 4-Androstene-3,17-dione; 5-Pregnene-3,20-dione -> 4-Pregnene-3,20-dione
Inhibitors (-): CaCl2 (mild); CdCl2 (moderate); CuCl2 (strong); FeCl2 (moderate); ZnCl2 (moderate)
KM: 0.0093 mM for 5-Pregnene-3,20-dione; 0.0276 mM for 5-androstene-3,17-dione
Localisation: microsome; mitochondrion
Source tissue: placenta
Subunits: dimer (2 * 41000, SDS-PAGE)
Molecular weight: 41000 Da (2 * 41000, SDS-PAGE); 77000 Da (enzyme complex of 3beta-hydroxy-5-ene-steroid dehydrogenase and steroid DELTA-isomerase gel filtration)
pH optimum: 7.5
pH range: 6.5-8 (pH 6.5: about 60% of maximal activity, pH 8.0: about 40% of maximal activity, pH 6.3: no activity)
Temperature optimum: 37 °C
Temperature range: 22-42 °C (22°C: about 60% of maximal activity, 40°C: about 40% of maximal activity)
Thermal stability: 22 °C (31.5% loss of activity after 4 days)
Storage: -20°C, 4.3% loss of activity after 2 weeks; -70°C, 6 months, no loss of activity; 22°C, 31.5% loss of activity after 4 days; 4°C, 12.5% loss of activity after 7 days
Purification: enzyme complex of 3beta-hydroxy-5-ene-steroid dehydrogenase and steroid 5 to 4 isomerase

Van Luu-The; Takahashi, M.; Labrie, F. Differential inhibition of dehydrogenase and 5ene->4-ene isomerase activities of purified 3beta-hydroxysteroid dehydrogenase. Evidence for two distinct sites (1991), J. Steroid Biochem. Mol. Biol., 40, 545-548.
Organisms: Homo sapiens
Substrates and products: 5-Androstene-3,17-dione -> 4-Androstene-3,17-dione (ir)
Inhibitors (-): N,N-Dimethyl-4-methyl-3-oxo-4-aza-5alpha-androstane-17beta-carboxamide (non-competitive inhibition of isomerase, competitive inhibition of 3beta-hydroxysteroid dehydrogenase)
Source tissue: placenta
Names used: 3beta-HSD; 3beta-hydroxysteroid dehydrogenase/5-ene--4-ene isomerase

Brooks, B.; Benisek, W.F. Mechanism of the reaction catalyzed by DELTA5-3-ketosteroid isomerase of Comamonas (Pseudomonas) testosteroni: kinetic properties of a modified enzyme in which tyrosine 14 is replaced by 3-fluorotyrosine (1994), Biochemistry, 33, 2682-2687.
Organisms: Comamonas testosteroni
Reaction and mechanism: a 3-oxo-DELTA5-steroid = a 3-oxo-DELTA4-steroid (mechanism in which the transition state for enolization is dienolate-like, characterized by relatively little proton transfer from Tyr14 in the transition state, and the intermediate in the overall reaction is dienol-like. An alternative mechanism in which the intermediate is stabilized by a short, strong hydrogen bond can also be consistent with the data)
Variants: Y55F/Y88F (replacement of Tyr14 by 3-fluorotyrosine in the Y55,88F modified form of the isomerase results in a 4-fold decrease in turnover number)

Pollack, R.M.; Bantia, S.; Bounds, P.L.; Koffman, B.M. pH-Dependence of the kinetic parameters for 3-oxo-DELTA5-steroid isomerase substrate catalysis and inhibition by (3S)-spiro[5alpha-androstane-3,2'-oxiran]-17-one (1986), Biochemistry, 25, 1905-1911.
Organisms: Comamonas testosteroni
Substrates and products: 17beta-Hydroxy-5(10)-estren-3-one -> ?; 5-Androstene-3,17-dione -> 4-Androstene-3,17-dione; 5-Pregnene-3,20-dione -> 4-Pregnene-3,20-dione
Inhibitors (-): (3S)-Spiro-[5alpha-androstane-3,2'-oxiran]-17-one

Bevins, C.L.; Pollack, R.M.; Kayser, R.H.; Bounds, P.L. Detection of transient enzyme-steroid complex during active-site-directed irreversible inhibition of 3-oxo-DELTA5-steroid isomerase (1986), Biochemistry, 25, 5159-5164.
Organisms: Comamonas testosteroni
Inhibitors (-): (17S)-Spiro[5alpha-androstane-17,2'-oxiran]-3-one (potent irreversible active-site directed); (17S)-Spiro[estra-1,3,5(10),6,8-pentaene-17,2'-oxiran]-3-ol (active-site-directed, irreversible); (17S)-Spiro[estra-1,3,5(10)-triene-17,2'-oxiran]-3-ol (potent irreversible active-site directed)

Cherradi, N.; Guidicelli, C.; Defaye, G.; Chambaz, E.M. Purification and characterization of 3beta-hydroxysteroid-dehydrogenase/isomerase from bovine adrenal cortex (1992), J. Steroid Biochem. Mol. Biol., 41, 831-836.
Organisms: Bos taurus
Protein: 3beta-hydroxy-5-ene steroid dehydrogenase/steroid DELTA-isomerase enzyme system
Specific activity: 3.5 µmol/min/mg
Source tissue: adrenal gland (cortex)
Subunits: dimer (2 * 45000, 3beta-hydroxy-5-ene steroid dehydrogenase/isomerase enzyme system, SDS-PAGE)
Molecular weight: 45000 Da (2 * 45000, 3beta-hydroxy-5-ene steroid dehydrogenase/isomerase enzyme system, SDS-PAGE); 81000 Da (3beta-hydroxy-5-ene steroid dehydrogenase/steroid DELTA-isomerase system, gel filtration)
Purification: 3beta-hydroxy-5-ene steroid dehydrogenase/isomerase enzyme system
Names used: 3beta-hydroxy-5-ene steroid dehydrogenase/isomerase enzyme system; 3betaHSD/I

Dumont, M.; van Luu-The; Dupont, E.; Pelletier, G.; Llabrie, F. Characterization, expression, and immunohistochemical localization of 3beta-hydroxysteroid dehydrogenase/DELTA5-DELTA4 isomerase in human skin (1992), J. Invest. Dermatol., 99, 415-421.
Organisms: Homo sapiens
Natural substrates and products: the conversion of 3beta-hydroxy-5-ene steroids by the enzyme complex 3beta-hydroxysteroid dehydrogenase/DELTA5-DELTA4 isomerase is an obligatory step in the biosynthesis of all classes of hormonal steroids in classical steroidogenic as well as in peripheral tissues
Source tissue: skin
Cloning: expressed in HeLa cells
Names used: beta-hydroxysteroid dehydrogenase/DELTA5-DELTA4 isomerase

Oh, B.H.; Kim, S.W.; Ryu, S.E.; Kim, S.S.; Choi, K.Y. Crystallization and preliminary X-ray crystallographic studies of ketosteroid isomerase from Pseudomonas putida biotype B (1996), Proteins, 24, 514-515.
Organisms: Pseudomonas putida

Kim, S.W.; Cha, S.S.; Cho, H.S.; Kim, J.S.; Ha, N.C.; Cho, M.J.; Joo, S.; Kim, K.K.; Choi, K.Y.; Oh, B.H. High-resolution crystal structures of delta5-3-ketosteroid isomerase with and without a reaction intermediate analogue [published erratum appears in Biochemistry 1998 May 5;37(18):6614] (1997), Biochemistry, 36, 14030-14036.
Organisms: Pseudomonas putida
Protein: ksi (P07445)
Crystal structure: crystal structure of the enzyme in complex with equilenin, an analogue of the reaction intermediate at 1.9 and 2.5 A resolution

Cho, H.S.; Choi, G.; Choi, K.Y.; Oh, B.H. Crystal structure and enzyme mechanism of Delta 5-3-ketosteroid isomerase from Pseudomonas testosteroni (1998), Biochemistry, 37, 8325-8330.
Organisms: Comamonas testosteroni
Protein: ksi (P00947)
Substrates and products: the 2.3 A structure indicates that Phe101 is not a catalytic residue and that Tyr14 and Asp99 COOH should be directly involved in the stabilization of the dienolate intermediate
Crystal structure: crystals are grown at 12°C from1.3 M ammonium sulfate, 3-5% poly(ethylene glycol)400 and 0.1 M HEPES, pH 7.5 in hanging drops. The crystal structure at 2.3 resolution reveals that the active site environment of the Comamonas testosteroni enzyme is nearly identical to that of Pseudomonas putida enzyme
Names used: KSI; TI

Benisek, W.F. Labeling of DELTA-3-ketosteroid isomerase by photoexcited steroid ketones (1977), Methods Enzymol., 46, 469-479.
Organisms: Comamonas testosteroni
Stability: ultraviolet light-dependent photoinactivation is stimulated by DELTA4-3-ketosteroids. The loss of enzymic activity can be correlated with destruction of a single Asp or Asn

Brandt, M.; Levy, M.A. 3beta-Hydroxy-DELTA5-steroid dehydrogenase/3-keto-DELTA5-steroid isomerase from bovine adrenals: mechanism of inhibition by 3-oxo-4-aza steroids and kinetic mechanism of the dehydrogenase (1989), Biochemistry, 28, 140-148.
Organisms: Bos taurus
Protein: 3beta-hydroxy-5-ene steroid dehydrogenase/steroid DELTA-isomerase enzyme system
Inhibitors (-): 3-Oxo-4-aza steroids
Source tissue: adrenal gland
Names used: 3beta-hydroxy-DELTA5-steroid dehydrogenase/3-keto-DELTA5-steroid isomerase

Kayser, R.H.; Bounds, P.L.; Bevins, C.L.; Pollack, R.M. Affinity alkylation of bacterial DELTA5-3-ketosteroid isomerase. Identification of the amino acid modified by steroidal 17beta-oxiranes (1983), J. Biol. Chem., 258, 909-915.
Organisms: Comamonas testosteroni
Inhibitors (-): Spiro-17beta-oxiranyl-DELTA4-androsten-3-one(4beta) (active site-directed, irreversible); Spiro-17beta-oxiranylestra-1,3,5(10),6,8-pentaene-3-ol (active site-directed, irreversible)

Covey, D.F.; Robinson, C.H. Conjugated allenic 3-oxo-5,10-secosteroids. Irreversible inhibitors of DELTA5-3-ketosteroid isomerase (1976), J. Am. Chem. Soc., 98, 5038-5040.
Organisms: Comamonas testosteroni
Inhibitors (-): Conjugated allenic 3-oxo-5,10-secosteroids irreversible

Bazold, F.H.; Robinson, C.H. Irreversible inhibition of DELTA5-3-ketosteroid isomerase by 5,10-secosteroids (1975), J. Am. Chem. Soc., 97, 2575-2578.
Organisms: Comamonas testosteroni
Inhibitors (-): 5,10-Secosteroids irreversible

Hearne, M.; Benisek, W.F. Modification of DELTA5-3-ketosteroid isomerase induced by ultraviolet irradiation in the presence of the solid-phase photoaffinity reagent DELTA6-testosterone agarose (1984), J. Protein Chem., 3, 87-97.
Organisms: Comamonas testosteroni
Stability: photoinactivation by ultraviolet irradiation in the presence of the solid-phase photoaffinity reagent DELTA6-testosterone agarose

Ishii-Ohba, H.; Inano, H.; Tamaoki, B. Purification and properties of testicular 3beta-hydroxy-5-ene-steroid dehydrogenase and 5-ene-4-ene isomerase (1986), J. Steroid Biochem., 25, 555-560.
Organisms: Rattus norvegicus
Substrates and products: 5-Androstene-3-one -> ?
Inhibitors (-): 5'-(4-fluorosulfonylbenzoyl)adenosine
Localisation: microsome
Source tissue: testis
Subunits: x * 46800, SDS-PAGE, enzyme with steroid DELTA-isomerase activity and 3beta-hydroxy-5-ene-steroid dehydrogenase activity
Molecular weight: 46800 Da (x * 46800, SDS-PAGE, enzyme with steroid DELTA-isomerase activity and 3beta-hydroxy-5-ene-steroid dehydrogenase activity)
Purification: the 3beta-hydroxysteroid dehydrogenase cannot be separated from the isomerase

Thomas, J.L.; Mason, J.I.; Blanco, G.; Veisaga, M.L. The engineered, cytosolic form of human type I 3beta-hydroxysteroid dehydrogenase/isomerase: purification, characterization and crystallization (2001), J. Mol. Endocrinol., 27, 77-83.
Organisms: Homo sapiens
Substrates and products: 5-Androstene-3,17-dione -> 4-Androstene-3,17-dione
Cofactors: NADH (the isomerase activity of the wild-type enzyme and the deletion mutant enzyme DELTA283-310 requires allosteric activation by NADH, Km for wild-type enzyme and deletion mutant enzyme is 0.0046 mM)
KM: 0.0252 mM for 5-androstene-3,17-dione (22°C, pH 7.4, truncated cytosolic enzyme DEALTA283-310); 0.0279 mM for 5-androstene-3,17-dione (22°C, pH 7.4, wild-type enzyme)
Specific activity: 0.622 µmol/min/mg (reaction with 5-androsten-3,17-dione, truncated cytosolic enzyme DELTA283-310)
Localisation: cytosol (modified enzyme in which the membrane-spanning domain, residues 283-310, of the enzyme protein is deleted in the cDNA is expressed by baculovirus in the cytosol instead of in the microsomes and mitochondria of the Sf9 cells); membrane (integral membrane protein); microsome
Variants: DELTA283-310 (the molecular weight of the subunit is 38800 Da compared to 42000 Da for the wild-type enzyme)
Subunits: x * 38800, truncated soluble enzyme DEALTA283-310; x * 42000, wild-type enzyme
Molecular weight: 38800 Da (x * 38800, truncated soluble enzyme DEALTA283-310); 42000 Da (x * 42000, wild-type enzyme)
Crystal structure: hanging-drop vapor diffusion method. The inability to crystallize the detergent-solubilized, wild-type microsomal enzyme is overcome by engineering a cytosolic form of this protein. Modified enzyme in which the membrane-spanning domain, residues 283-310 of the enzyme protein is deleted in the cDNA is expressed by baculovirus in the cytosol instead of in the microsomes and mitochondria of the Sf9 cells
Cloning: insect Sf9 cells transfected with recombinant baculovirus
Purification: modified enzyme in which the membrane-spanning domain, residues 283-310, of the enzyme protein is deleted in the cDNA is expressed by baculovirus in the cytosol instead of in the microsomes and mitochondria of the Sf9 cells

Wong, C.K.; Keung, W.M. Bovine adrenal 3beta-hydroxysteroid dehydrogenase (E.C. 1.1.1.145)/5-ene-4-ene isomerase (E.C. 5.3.3.1): characterization and its inhibition by isoflavones (1999), J. Steroid Biochem. Mol. Biol., 71, 191-202.
Organisms: Bos taurus
Protein: 3beta-hydroxy-5-ene-steroid dehydrogenase/steroid DELTA5-DELTA4-ene isomerase enzyme complex
Substrates and products: DELTA5-pregnen-3,20-dione -> ?
Inhibitors (-): 17beta-estradiol (IC50: 0.0003 mM); Biochanin A (IC50: 0.0004 mM); daidzein (IC50: 0.0038 mM); formononetin (IC50: 0.004 mM); genistein (IC50: 0.0023 mM)
IC50: 0.0003 mM for 17beta-estradiol (IC50: 0.0003 mM); 0.0004 mM for Biochanin A (IC50: 0.0004 mM); 0.0023 mM for genistein (IC50: 0.0023 mM); 0.0038 mM for daidzein (IC50: 0.0038 mM); 0.004 mM for formononetin (IC50: 0.004 mM)
KM: 0.01 mM for DELTA5-pregnen-3,20-dione (25°C, pH 7.5)
kcat: 0.303 s-1 for DELTA5-pregnen-3,20-dione (25°C, pH 7.5)
Localisation: microsome
Purification: 3beta-hydroxy-5-ene-steroid dehydrogenase/steroid DELTA5-DELTA4-ene isomerase enzyme complex
Names used: 3beta-HSD/isomerase

Kim, D.H.; Nam, G.H.; Jang, D.S.; Choi, G.; Joo, S.; Kim, J.S.; Oh, B.H.; Choi, K.Y. Roles of active site aromatic residues in catalysis by ketosteroid isomerase from Pseudomonas putida biotype B (1999), Biochemistry, 38, 13810-13819.
Organisms: Pseudomonas putida
Protein: biotype B
Substrates and products: 5(10)-estrene-3,17-dione -> estr-4-en-3,17-dione; 5-Androstene-3,17-dione -> 4-Androstene-3,17-dione; the aromatic residues Phe54, Phe82 and Trp116 in the hydrophobic substrate-binding pocket of the enzyme contribute differentially to steroid species including substrate, intermediate and product
KM: 0.0149 mM for 5-androstene-3,17-dione (25°C, pH 7.0, mutant enzyme F82A); 0.0328 mM for 5(10)-estrene-3,17-dione (25°C, pH 7.0, mutant enzyme F82A); 0.0499 mM for 5-androstene-3,17-dione (25°C, pH 7.0, wild-type enzyme); 0.0539 mM for 5-androstene-3,17-dione (25°C, pH 7.0, mutant enzyme F82L); 0.0579 mM for 5-androstene-3,17-dione (25°C, pH 7.0, mutant enzyme F54A); 0.0651 mM for 5(10)-estrene-3,17-dione (25°C, pH 7.0, mutant enzyme F82L); 0.077 mM for 5-androstene-3,17-dione (25°C, pH 7.0, mutant enzyme F54L); 0.0982 mM for 5(10)-estrene-3,17-dione (25°C, pH 7.0, mutant enzyme F54L); 0.11 mM for 5(10)-estrene-3,17-dione (25°C, pH 7.0, wild-type enzyme); 0.149 mM for 5-androstene-3,17-dione (25°C, pH 7.0, mutant enzyme W116F); 0.174 mM for 5-androstene-3,17-dione (25°C, pH 7.0, mutant enzyme W116A); 0.256 mM for 5(10)-estrene-3,17-dione (25°C, pH 7.0, mutant enzyme F54A)
kcat: 0.25 s-1 for 5(10)-estrene-3,17-dione (25°C, pH 7.0, mutant enzyme F82A); 1.7 s-1 for 5(10)-estrene-3,17-dione (25°C, pH 7.0, mutant enzyme F54A); 4.3 s-1 for 5(10)-estrene-3,17-dione (25°C, pH 7.0, mutant enzyme F54L); 7.5 s-1 for 5(10)-estrene-3,17-dione (25°C, pH 7.0, mutant enzyme F82L); 11.1 s-1 for 5(10)-estrene-3,17-dione (25°C, pH 7.0, wild-type enzyme); 311 s-1 for 5-androstene-3,17-dione (25°C, pH 7.0, mutant enzyme W116A); 539 s-1 for 5-androstene-3,17-dione (25°C, pH 7.0, mutant enzyme F82A); 2540 s-1 for 5-androstene-3,17-dione (25°C, pH 7.0, mutant enzyme F82L); 3630 s-1 for 5-androstene-3,17-dione (25°C, pH 7.0, mutant enzyme F54A); 4420 s-1 for 5-androstene-3,17-dione (25°C, pH 7.0, mutant enzyme W116Y); 4760 s-1 for 5-androstene-3,17-dione (25°C, pH 7.0, mutant enzyme W116F); 8900 s-1 for 5-androstene-3,17-dione (25°C, pH 7.0, mutant enzyme F54L); 21200 s-1 for 5-androstene-3,17-dione (25°C, pH 7.0, wild-type enzyme); 21230 s-1 for 5-androstene-3,17-dione (25°C, pH 7.0, wild-type enzyme)
Variants: F54A (turnover number for 5-androstene-3,17-dione is 17.1% of the turnover number for the wild-type enzyme, turnover number for 5(10)-estrene-3,17-dione is 15.3% of the turnover number of the wild-type enzyme,the KM-value for 5-androstene-3,17-dione is 116% of the KM-value of the wild-type enzyme, the KM-value for 5(10)-estrene-3,17-dione is 233% of the KM-value of the wild-type enzyme); F54L (turnover number for 5-androstene-3,17-dione is 41.9% of the turnover number of the wild-type enzyme, turnover number for 5(10)-estrene-3,17-dione is 38.7% of the turnover number of the wild-type enzyme, the KM-value for 5-androstene-3,17-dione is 154% of the KM-value of the wild-type enzyme, the KM-value for 5(10)-estrene-3,17-dione is 89.3% of the KM-value of the wild-type enzyme); F82A (turnover number for 5-androstene-3,17-dione is 2.5% of the turnover number of the wild-type enzyme, turnover number for 5(10)-estrene-3,17-dione is 2.3% of the turnover number of the wild-type enzyme,the KM-value for 5-androstene-3,17-dione is 29.9% of the KM-value of the wild-type enzyme, the KM-value for 5(10)-estrene-3,17-dione is 29.8% of the KM-value of the wild-type enzyme); F82L (turnover number for 5-androstene-3,17-dione is 12% of the turnover number of the wild-type enzyme, turnover number for 5(10)-estrene-3,17-dione is 67.6% of the turnover number of the wild-type enzyme, the KM-value for 5-androstene-3,17-dione is 108% of the KM-value of the wild-type enzyme, the KM-value for 5(10)-estrene-3,17-dione is 130% of the KM-value of the wild-type enzyme); W116A (turnover number for 5-androstene-3,17-dione is 1.5% of the turnover number of the wild-type enzyme, turnover number for 5(10)-estrene-3,17-dione is below 12%% of the turnover number of the wild-type enzyme, the KM-value for 5-androstene-3,17-dione is 348% of the KM-value of the wild-type enzyme); W116F (turnover number for 5-androstene-3,17-dione is 22.4% of the turnover number of the wild-type enzyme, the KM-value for 5(10)-estrene-3,17-dione is 299% of the KM-value of the wild-type enzyme); W116Y (turnover number for 5-androstene-3,17-dione is 21% of the turnover number of the wild-type enzyme)
Crystal structure: crystal structure of mutant enzyme F82A is determined to 2.1 A resolution. Crystals are grown in a solution containing 1.0 M sodium acetate and 0.1 M ammonioum acetate, pH 4.6, by the hanging drop method of vapor diffusion at 22 C. The crystals belong to the space group c2221 with unit cell dimensions of a = 36.24 A, b = 96.13 A and c = 74.30 A